Pathogenic Mechanism and Multi-omics Analysis of Oral Manifestations in COVID-19
Pathogenic Mechanism and Multi-omics Analysis of Oral Manifestations in COVID-19. Ming Hao, et al. Front Immunol. 2022;13:879792. PMC9290522, F3

Immune response. (A) Immune response to SARS-CoV-2 in the oral cavity. (B) IFN induction and the positive feedback signaling pathway. The production of IFN-β by TLR4-TBK1/IKKi, TLR7/8/9-MyD88/IRAK1/IRAK4, and RIG-I/MDA5/MAVS signals. IFN-1 induces the expression of ISG via the Tyk2/JAK1/STAT signaling pathway by binding to IFNARs.

Possible Homo sapiens genes, matched automatically to the figure's text: MYD88, IRAK4, TRAF6, IRF5, TRAF3, IRF7, MAVS, IRF3, TYK2, STAT2, TNF
